Relations of Homo sapiens TSPOAP1-AS1 in Comparative Toxicogenomics Database, through Pathway Commons
This database curates links between chemicals and genes. Its gene-to-gene pairs are inferred by rule, often only because both genes are linked to the same chemical, so the cited papers may not show a direct effect.

TSPOAP1-AS1 has its expression controlled by NOG [PMID 27188386].
TSPOAP1-AS1 is affected by 17beta-estradiol [PMID 31614463]; aristolochic acid A [PMID 33212167]; dorsomorphin [PMID 27188386]; entinostat [PMID 26272509, 27188386]; mercury dibromide [PMID 26272509, 27188386]; methylmercury chloride [PMID 28001369]; nickel atom [PMID 24768652, 25583101]; panobinostat [PMID 26272509, 27188386]; phenylmercury acetate [PMID 26272509, 27188386]; valproic acid [PMID 24383497, 25979313, 26272509, 27188386, 28001369].